Organism: Homo sapiens
Category: Metabolic

Summary
Metabolites of Pixantrone are predicted with biotransformer.

Proteins
Cytochrome P450 3A4 (CYP3A4, P08684)

Compounds and other labels in the diagram
Liver

References
PMID 35536252, PMID 11181494, PMID 3460094, PMID 3267210

Pathway: Pixantrone Predicted Metabolism Pathway (SMP0174610, PW176285)